MNXR94810: 2 methyl 1 butanol transport extracellular

Reaction: 2-methylbutan-1-ol (MNXM5476) [side 1] = 2-methylbutan-1-ol (MNXM5476) [side 2]
Mass and charge balanced. Transport between compartments.

The same reaction in each source database:
- BiGG 2MBTOHt (2 methyl 1 butanol transport extracellular): 2 methyl 1 butanol C5H12O [extracellular] = 2 methyl 1 butanol C5H12O [cytosol]
- BiGG 2MBTOHtm (2 methyl 1 butanol transport mitochondrial): 2 methyl 1 butanol C5H12O [mitochondrion] = 2 methyl 1 butanol C5H12O [cytosol]
- BiGG EX_2mbtoh_e (2 methyl 1 butanol exchange): 2 methyl 1 butanol C5H12O [model boundary] = 2 methyl 1 butanol C5H12O [extracellular]
- ModelSEED rxn13191 (2-methyl-1-butanol transport (extracellular); 2-methyl-1-butanol transport; 2MBTOHt): 2-methyl-1-butanol [inside] = 2-methyl-1-butanol [outside]
- ModelSEED rxn13192 (2-methyl-1-butanol transport (mitochondrial); 2-methyl-1-butanol transport; 2MBTOHtm): 2-methyl-1-butanol [inside] = 2-methyl-1-butanol [outside]
